Curated chemical-gene interactions, Comparative Toxicogenomics Database
Organism: Homo sapiens

Interactions in context:
- LEP protein promotes the reaction [the compound inhibits the reaction [Ketamine results in decreased expression of BCL2 protein]] (PMID 36907275)
- the compound inhibits the reaction [Ketamine results in decreased expression of BCL2 protein] (PMID 36907275)
- LEP protein promotes the reaction [the compound inhibits the reaction [Ketamine results in increased cleavage of CASP3 protein]] (PMID 36907275)
- the compound inhibits the reaction [Ketamine results in increased cleavage of CASP3 protein] (PMID 36907275)
- LEP protein promotes the reaction [the compound inhibits the reaction [Ketamine results in increased expression of DDIT3 protein]] (PMID 36907275)
- the compound inhibits the reaction [Ketamine results in increased expression of DDIT3 protein] (PMID 36907275)
- LEP protein promotes the reaction [the compound inhibits the reaction [Ketamine results in increased expression of HSPA5 protein]] (PMID 36907275)
- the compound inhibits the reaction [Ketamine results in increased expression of HSPA5 protein] (PMID 36907275)
- the compound inhibits the reaction [Ketamine results in decreased expression of LEP protein] (PMID 36907275)
- the compound inhibits the reaction [Ketamine results in decreased expression of LEPR protein] (PMID 36907275)

Effects on cell and tissue processes:
- LEP promotes the reaction [the compound inhibits the reaction [Ketamine results in increased positive regulation of apoptotic process]], in Brain, Cell Line, Tumor (PMID 36907275)
- the compound inhibits the reaction [Ketamine results in increased positive regulation of apoptotic process], in Brain, Cell Line, Tumor (PMID 36907275)

Compound: lipoxin A4 methyl ester (MeSH C573617)
